MNXR157335: Fatty Acid Beta Oxidation (C13->C11), Mitochondrial

Reaction: NADH (MNXM10) + acetyl-CoA (MNXM1104266) + undecanoyl-CoA (MNXM1104752) + FADH2 (MNXM1105762) + 3 H(+) (MNXM1) = tridecanoyl-CoA(4-) (MNXM1106158) + FAD (MNXM1364149) + CoA (MNXM727276) + NAD(+) (MNXM8) + H2O (WATER)
Mass and charge balanced.
Compounds:
- NADH (MNXM10; chebi:57945), C21H27N7O14P2, charge -2, SMILES NC(=O)C1=CN([C@@H]2O[C@H](COP(=O)([O-])OP(=O)([O-])OC[C@H]3O[C@@H](N4C=NC5=C4N=CN=C5N)[C@H](O)[C@@H]3O)[C@@H](O)[C@H]2O)C=CC1
- acetyl-CoA (MNXM1104266; chebi:57288), C23H34N7O17P3S, charge -4, SMILES CC(=O)SCCNC(=O)CCNC(=O)[C@H](O)C(C)(C)COP(=O)([O-])OP(=O)([O-])OC[C@H]1O[C@@H](N2C=NC3=C2N=CN=C3N)[C@H](O)[C@@H]1OP(=O)([O-])[O-]
- undecanoyl-CoA (MNXM1104752; chebi:77547), C32H52N7O17P3S, charge -4, SMILES CCCCCCCCCCC(=O)SCCNC(=O)CCNC(=O)[C@H](O)C(C)(C)COP(=O)([O-])OP(=O)([O-])OC[C@H]1O[C@@H](N2C=NC3=C2N=CN=C3N)[C@H](O)[C@@H]1OP(=O)([O-])[O-]
- FADH2 (MNXM1105762; chebi:58307), C27H33N9O15P2, charge -2, SMILES CC1=CC2=C(C=C1C)N(C[C@H](O)[C@H](O)[C@H](O)COP(=O)([O-])OP(=O)([O-])OC[C@H]1O[C@@H](N3C=NC4=C3N=CN=C4N)[C@H](O)[C@@H]1O)C1=C(N2)C(=O)NC(=O)N1
- H(+) (MNXM1; mnx:PROTON), H, charge 1, SMILES [H+]
- tridecanoyl-CoA(4-) (MNXM1106158; chebi:84061), C34H56N7O17P3S, charge -4, SMILES CCCCCCCCCCCCC(=O)SCCNC(=O)CCNC(=O)[C@H](O)C(C)(C)COP(=O)([O-])OP(=O)([O-])OC[C@H]1O[C@@H](N2C=NC3=C2N=CN=C3N)[C@H](O)[C@@H]1OP(=O)([O-])[O-]
- FAD (MNXM1364149; chebi:57692), C27H33N9O15P2, charge 0, SMILES CC1=CC2=C(C=C1C)N(C[C@H](O)[C@H](O)[C@H](O)COP(=O)(O)OP(=O)(O)OC[C@H]1O[C@@H](N3C=NC4=C3N=CN=C4N)[C@H](O)[C@@H]1O)C1=NC(=O)NC(=O)C1=N2
- CoA (MNXM727276; chebi:57287), C21H32N7O16P3S, charge -4, SMILES CC(C)(COP(=O)([O-])OP(=O)([O-])OC[C@H]1O[C@@H](N2C=NC3=C2N=CN=C3N)[C@H](O)[C@@H]1OP(=O)([O-])[O-])[C@@H](O)C(=O)NCCC(=O)NCCS
- NAD(+) (MNXM8; chebi:57540), C21H26N7O14P2, charge -1, SMILES NC(=O)C1=CC=C[N+]([C@@H]2O[C@H](COP(=O)([O-])OP(=O)([O-])OC[C@H]3O[C@@H](N4C=NC5=C4N=CN=C5N)[C@H](O)[C@@H]3O)[C@@H](O)[C@H]2O)=C1
- H2O (WATER; mnx:WATER), H2O, charge 0, SMILES [H]O[H]

The same reaction in each source database:
- BiGG FAOXC13C11m (Fatty Acid Beta Oxidation (C13->C11), Mitochondrial): Acetyl-CoA + Flavin adenine dinucleotide reduced + H+ + Nicotinamide adenine dinucleotide - reduced + Undecanoyl Coenzyme A = Coenzyme A + Flavin adenine dinucleotide oxidized + H2O H2O + Nicotinamide adenine dinucleotide + Tridecanoyl Coenzyme A
- VMH FAOXC13C11m: Water + Nicotinamide adenine dinucleotide + Coenzyme A + Flavin adenine dinucleotide oxidized + tridecanoylcoa => h + Nicotinamide adenine dinucleotide - reduced + Acetyl-CoA + Flavin adenine dinucleotide reduced + undecanoylcoa
